An enzyme class
Reactions measured:
- H2O + O2 + D-Galactose <-> H2O2 + D-Galactonate
- O2 + D-Galactose <-> D-Galacto-hexodialdose + H2O2
- O2 + Melibiose <-> H2O2 + 2-Dehydromelibiose
- O2 + 2-Deoxy-D-galactose <-> H2O2 + 2-Deoxy-D-galacto-hexodialdose
- O2 + Raffinose <-> Unknown + H2O2
- O2 + Stachyose <-> Unknown + H2O2
- O2 + Guaran <-> Unknown + H2O2
- O2 + 2-Methylene-1,3-propanediol <-> 2-Methylene-hydroxypropanal
- O2 + Methyl alpha-D-galactopyranoside <-> H2O2 + Methyl alpha-D-galacto-hexodialdopyranoside

EC 1.1.3.9, galactose oxidase (SABIO-RK enzyme)
Other names: D-galactose:oxygen 6-oxidoreductase; D-galactose oxidase; beta-galactose oxidase
Class: Oxidoreductases > Acting on the CH-OH group of donors > With oxygen as acceptor